3-O-acetyl-4'-O-demethylpapaveroxine (cpd34819) in ModelSEED biochemistry

formula C23H26NO8, charge 1, mass 443.452; SMILES COc1ccc([C@H](OC(C)=O)[C@H]2c3c(cc4c(c3O)OCO4)CC[NH+]2C)c(C=O)c1OC; InChIKey XKBBRFAPWMBHPG-KNQAVFIVSA-O

Synonyms: (S)-(2-formyl-3,4-dimethoxyphenyl)[(5R)-4-hydroxy-6-methyl-5,6,7,8-tetrahydro[1,3]dioxolo[4,5-g]isoquinolin-5-yl]methyl acetate; 4'-O-desmethyl-3-O-acetylpapaveroxine

MetaCyc CPD-14831; ChEBI 141643

Formed in:
- (13S,14R)-13-O-acetyl-1,8-dihydroxy-N-methylcanadine <=> 3-O-acetyl-4'-O-demethylpapaveroxine (rxn44387)
Consumed in:
- S-Adenosyl-L-methionine + 3-O-acetyl-4'-O-demethylpapaveroxine <=> S-Adenosyl-homocysteine + H+ + 3-O-aceylpapaveroxine (rxn44181, EC 2.1.1.gs)